# 6-phosphogluconate dehydrogenase (At1g64190, UniProt Q9SH69)

Organism: Arabidopsis thaliana
EC: 1.1.1.44

## Function
6-phosphogluconate dehydrogenase is an enzyme found in the chloroplast that catalyzes a reaction in the pentose phosphate pathway whereby 6-phospho-D-gluconate is converted into D-ribulose 5-phosphate, reducing NADP to NADPH in the process. In Arabidopsis thaliana, it is encoded by 3 genes (At1g64190, At5g41670, At3g02360).

## Reactions catalysed
6-Phosphogluconic acid + NADP => D-Ribulose 5-phosphate + Carbon dioxide + NADPH